# 2,5-diketo-D-gluconic acid reductase A (dkgA, b3012, UniProt Q46857); also called 2,5-DKG reductase A, 2,5-DKGR A, 25DKGR-A, AKR5C

Organism: Escherichia coli K-12 MG1655
EC: 1.1.1.-, 1.1.1.346, 1.1.1.2
Location: Cytoplasm
General function: Involved in oxidoreductase activity
Specific function: Catalyzes the reduction of 2,5-diketo-D-gluconic acid (25DKG) to 2-keto-L-gulonic acid (2KLG). It is also capable of stereoselective -keto ester reductions on ethyl acetoacetate and other 2-substituted derivatives

## Reactions
2,5-Diketo-D-gluconate + Hydrogen ion + NADPH => NADP + 2-Keto-L-gluconate + 2-Dehydro-D-gluconate
Pyruvaldehyde + NADPH + Hydrogen ion <=> Hydroxyacetone + NADP
2,5-Diketo-D-gluconate + Hydrogen ion + NADPH => 2 -Dehydro-L-gulonate + NADP
Hydrogen ion + Pyruvaldehyde + NADPH => Acetol + NADP

## Metabolites
2,5-Diketo-D-gluconate; 2-Dehydro-D-gluconate; Ethyl-(2R)-methyl-(3S)-hydroxybutanoate; Ethyl-2-methylacetoacetate; Hydrogen ion; Lactaldehyde; NADP; NADPH; Pyruvaldehyde

## Gene Ontology
Function: catalytic activity; oxidoreductase activity
Process: metabolic process; oxidation reduction

## References
PMID 9278503, PMID 11934293, PMID 16738553, PMID 16284956, PMID 10427017